An enzyme class
Reactions measured:
- Oxaloacetate <-> Pyruvate + CO2
- D-4-Hydroxy-2-oxoglutarate <-> Pyruvate + Glyoxylate

EC 4.1.1.112, oxaloacetate decarboxylase (SABIO-RK enzyme)
Other names: oxaloacetate carboxy-lyase (pyruvate-forming); oxaloacetate beta-decarboxylase; oxalacetic acid decarboxylase; oxalate beta-decarboxylase; oxaloacetate carboxy-lyase
Class: Lyases > Carbon-carbon lyases > carboxy-lyases